Curated chemical-gene interactions, Comparative Toxicogenomics Database
Organism: Homo sapiens

The compound results in increased expression of protein modified form:
- CASP3, CASP7, PARP1 (PMID 29800641)

The compound results in increased cleavage of protein:
- CASP7, PARP1 (PMID 29800641)

The compound results in decreased expression of protein:
- CASP10 (PMID 29800641)

The compound results in increased expression of protein:
- TNFRSF10B (PMID 29800641)

Interactions in context:
- Acetylcysteine inhibits the reaction [the compound results in decreased expression of CASP10 protein] (PMID 29800641)
- TNFRSF10B protein promotes the reaction [the compound results in decreased expression of CASP10 protein] (PMID 29800641)
- Acetylcysteine inhibits the reaction [the compound results in increased expression of CASP7 protein modified form] (PMID 29800641)
- benzyloxycarbonyl-valyl-alanyl-aspartyl-fluoromethane inhibits the reaction [the compound results in increased expression of CASP7 protein modified form] (PMID 29800641)
- TNFRSF10B protein promotes the reaction [the compound results in increased expression of CASP7 protein modified form] (PMID 29800641)
- Acetylcysteine inhibits the reaction [the compound results in increased expression of PARP1 protein modified form] (PMID 29800641)
- benzyloxycarbonyl-valyl-alanyl-aspartyl-fluoromethane inhibits the reaction [the compound results in increased expression of PARP1 protein modified form] (PMID 29800641)
- TNFRSF10B protein promotes the reaction [the compound results in increased expression of PARP1 protein modified form] (PMID 29800641)
- Acetylcysteine inhibits the reaction [the compound results in increased expression of TNFRSF10B protein] (PMID 29800641)
- TNFRSF10B protein results in increased susceptibility to the compound (PMID 29800641)

Effects on cell and tissue processes:
- the compound results in decreased cellular metabolic process, in Stomach, Cell Line, Tumor (PMID 37142148)
- Deferoxamine inhibits the reaction [the compound results in increased ferroptosis], in Esophagus, Epithelial Cells, Cell Line, Tumor (PMID 29800641)
- the compound results in increased ferroptosis, in Esophagus, Epithelial Cells, Cell Line, Tumor (PMID 29800641)
- Acetylcysteine inhibits the reaction [the compound results in increased negative regulation of cell population proliferation], in Esophagus, Epithelial Cells, Cell Line, Tumor (PMID 29800641)
- benzyloxycarbonyl-valyl-alanyl-aspartyl-fluoromethane inhibits the reaction [the compound results in increased negative regulation of cell population proliferation], in Esophagus, Epithelial Cells, Cell Line, Tumor (PMID 29800641)
- Deferoxamine inhibits the reaction [the compound results in increased negative regulation of cell population proliferation], in Esophagus, Epithelial Cells, Cell Line, Tumor (PMID 29800641)
- the compound results in increased negative regulation of cell population proliferation, in Esophagus, Epithelial Cells, Cell Line, Tumor (PMID 29800641)
- TNFRSF10B protein promotes the reaction [the compound results in increased negative regulation of cell population proliferation], in Esophagus, Epithelial Cells, Cell Line, Tumor (PMID 29800641)
- Acetylcysteine inhibits the reaction [the compound results in increased positive regulation of apoptotic process], in Esophagus, Epithelial Cells, Cell Line, Tumor (PMID 29800641)
- benzyloxycarbonyl-valyl-alanyl-aspartyl-fluoromethane inhibits the reaction [the compound results in increased positive regulation of apoptotic process], in Esophagus, Epithelial Cells, Cell Line, Tumor (PMID 29800641)
- the compound results in increased positive regulation of apoptotic process, in Esophagus, Epithelial Cells, Cell Line, Tumor (PMID 29800641)
- TNFRSF10B protein promotes the reaction [the compound results in increased positive regulation of apoptotic process], in Esophagus, Epithelial Cells, Cell Line, Tumor (PMID 29800641)
- Acetylcysteine inhibits the reaction [the compound results in increased positive regulation of reactive oxygen species biosynthetic process], in Esophagus, Epithelial Cells, Cell Line, Tumor (PMID 29800641)
- the compound results in increased positive regulation of reactive oxygen species biosynthetic process, in Esophagus, Epithelial Cells, Cell Line, Tumor (PMID 29800641)
- TNFRSF10B protein promotes the reaction [the compound results in increased positive regulation of reactive oxygen species biosynthetic process], in Esophagus, Epithelial Cells, Cell Line, Tumor (PMID 29800641)

Compound: isoalantolactone (MeSH C032787)
